Pathway figure: Bioinformatics analysis reveals the roles of cytoskeleton protein transgelin in occurrence and development of proteinuria
Paper: Bioinformatics analysis reveals the roles of cytoskeleton protein transgelin in occurrence and development of proteinuria. Yingxue Ding, et al. Transl Pediatr. 2021 Sep;10(9):2250-2268. PMC8506063, F7
Automatic matches of the figure's words to Homo sapiens gene names (unchecked): TLR2, BCR, SYK, CD19, RAC1, GRB2, IRS1, PTEN, PDK1, CDC37, TSC1, TSC2, BAD, MDM2, BRCA1, MYC, RBL2, HMGCS2, APOA1, ME1, LPL, UCP1, ILK, UBC, PLTP, OLR1, MMP1, AQP7, EIF4E

Caption: Interactions between transgelin (TAGLN) and phosphatidylinositol 3’ -kinase (PI3K)-protein kinase B (Akt) signaling pathway (A) and peroxisome proliferator-activated receptor (PPAR) signaling pathway (B).
